Category: Tetrahydrofolate dehydrogenase/cyclohydrolase
Organism: Homo sapiens
Source: UniProt family, family

Members (2):
MTHFD2, MTHFD2L